iCstr1197FB23 (BioModels MODEL2304270003): Propanoate metabolism
Organism: Corynebacterium striatum
15 reactions and 16 genes.

1. Methylglyoxal synthase, EC 4.2.3.3
   Dihydroxyacetone phosphate → Methylglyoxal + Phosphate  (default)
   Genes: none (spontaneous)

2. Aldose reductase (methylglyoxal), EC 1.1.1.-
   H+ + Methylglyoxal + NADPH → Acetol cytosol + NADP+  (default)
   Genes: I6J27_06015

3. L-Lactaldehyde:NADP+ 1-oxidoreductase, EC 1.1.1.283, 1.2.1.49
   H+ + Methylglyoxal + NADPH → L-Lactaldehyde + NADP+  (default)

4. 2-Oxobutanoate formate lyase, EC 2.3.1.54
   2-Oxobutanoate + CoA → Formate + Propanoyl-CoA  (default)
   Genes: I6J27_05630 or (I6J27_05630 and I6J27_05640)

5. 2-methylcitrate synthase, EC 2.3.3.5
   H2O + Oxaloacetate + Propanoyl-CoA → 2-Methylcitrate + CoA + H+  (default)
   Genes: I6J27_13315

6. 2-methylcitrate dehydratase, EC 4.2.1.79
   2-Methylcitrate → Cis-2-Methylaconitate + H2O  (default)
   Genes: I6J27_13325

7. 2-methylisocitrate dehydratase, EC 4.2.1.99
   Cis-2-Methylaconitate + H2O ⇌ Methylisocitrate  (default)
   Genes: I6J27_09695

8. Methylisocitrate lyase, EC 4.1.3.30
   Methylisocitrate ⇌ Pyruvate + Succinate  (default)
   Genes: I6J27_13320

9. Succinyl-CoA synthetase (ADP-forming), EC 6.2.1.5
   ATP + CoA + Succinate ⇌ ADP + Phosphate + Succinyl-CoA  (default)
   Genes: I6J27_05325 or (I6J27_03195 and I6J27_03200)

10. Propanoyl-CoA:NADP+ 2-oxidoreductase, EC 1.3.1.-, 1.3.1.84
   NADP+ + Propanoyl-CoA ⇌ H+ + NADPH + Propenoyl-CoA  (default)
   Genes: I6J27_03760

11. Propionyl-CoA carboxylase, EC 6.4.1.3
   ATP + Bicarbonate + Propanoyl-CoA → ADP + H+ + (S)-Methylmalonyl-CoA + Phosphate  (default)
   Genes: I6J27_13245 and I6J27_13290

12. Methylmalonyl-CoA decarboxylase, EC 4.1.1.41, 4.1.1.9
   H+ + (S)-Methylmalonyl-CoA → CO2 + Propanoyl-CoA  (default)
   Genes: I6J27_04275

13. Phosphate acetyltransferase, EC 2.3.1.222, 2.3.1.8
   Phosphate + Propanoyl-CoA → CoA + Propanoyl phosphate  (default)
   Genes: I6J27_04715

14. Acetyl-CoA carboxylase, EC 6.4.1.2
   Acetyl-CoA + ATP + Bicarbonate → ADP + H+ + Malonyl CoA + Phosphate  (default)
   Genes: I6J27_13050 or I6J27_13290

15. Malonyl-CoA Decarboxylase cytoplasmic, EC 4.1.1.9
   H+ + Malonyl CoA → Acetyl-CoA + CO2  (default)
   Genes: I6J27_13245 and I6J27_13290 and I6J27_04275